BioModels MODEL1303260014: Smallbone2013 - Glycolysis in S.cerevisiae - Iteration 14

Organism: Saccharomyces cerevisiae

Smallbone2013 - Glycolysis in S.cerevisiae - Iteration 14
This model is described in the article:
A model of yeast glycolysis based on a consistent kinetic characterization of all its enzymes
Kieran Smallbone, Hanan L. Messiha, Kathleen M. Carroll, Catherine L. Winder, Naglis Malys, Warwick B. Dunn, Ettore Murabito, Neil Swainston, Joseph O. Dada, Farid Khan, Pınar Pir, Evangelos Simeonidis, Irena Spasić, Jill Wishart, Dieter Weichart, Neil W. Hayes, Daniel Jameson, David S. Broomhead, Stephen G. Oliver, Simon J. Gaskell, John E.G. McCarthy, Norman W. Paton, Hans V. Westerhoff, Douglas B. Kell, Pedro Mendes
FEBS Letters (in press)
Abstract:
We present an experimental and computational pipeline for the generation of kinetic models of metabolism, and demonstrate its application to glycolysis in Saccharomyces cerevisiae. Starting from an approximate mathematical model, we employ a “cycle of knowledge” strategy, identifying the steps with most control over flux. Kinetic parameters of the individual isoenzymes within these steps are measured experimentally under a standardised set of conditions. Experimental strategies are applied to establish a set of in vivo concentrations for isoenzymes and metabolites. The data are integrated into a mathematical model that is used to predict a new set of metabolite concentrations and reevaluate the control properties of the system. This bottom-up modelling study reveals that control over the metabolic network most directly involved in yeast glycolysis is more widely distributed than previously thought.

Compartments: cell (size 1) GO:0005829; extracellular (size 1) GO:0005576

Species
- ADP [cell]: initial 1.29; CHEBI:16761; KEGG C00008
- ATP [cell]: initial 4.29; CHEBI:15422; KEGG C00002
- acetaldehyde [cell]: symbol AcAld; initial 0.178141; CHEBI:15343; KEGG C00084
- 1,3-bisphosphoglycerate [cell]: symbol BPG; initial 0.000736873; CHEBI:16001; KEGG C00236
- dihydroxyacetone phosphate [cell]: symbol DHAP; initial 0.290344; CHEBI:16108; KEGG C00111
- fructose 1,6-bisphosphate [cell]: symbol F16bP; initial 1.1458; CHEBI:28013; KEGG C05378
- fructose 6-phosphate [cell]: symbol F6P; initial 0.0588603; CHEBI:16084; KEGG C05345
- glucose 1-phosphate [cell]: symbol G1P; initial 0.134812; CHEBI:16077
- glycerol 3-phosphate [cell]: symbol G3P; initial 0.0685007; CHEBI:15978; KEGG C00093
- glucose 6-phosphate [cell]: symbol G6P; initial 0.193121; CHEBI:17665; KEGG C00668
- glyceraldehyde 3-phosphate [cell]: symbol GAP; initial 0.0789728; CHEBI:29052; KEGG C00118
- glucose [cell]: symbol GLC; initial 1.57; CHEBI:4167; KEGG C00031
- NAD [cell]: initial 1.50329; CHEBI:15846; KEGG C00003
- 2-phosphoglycerate [cell]: symbol P2G; initial 0.0169345; CHEBI:17835; KEGG C00631
- 3-phosphoglycerate [cell]: symbol P3G; initial 0.117456; CHEBI:17794; KEGG C00197
- phosphoenolpyruvate [cell]: symbol PEP; initial 0.152501; CHEBI:18021; KEGG C00074
- pyruvate [cell]: symbol PYR; initial 0.527118; CHEBI:15361; KEGG C00022
- trehalose 6-phosphate [cell]: symbol T6P; initial 0.02; CHEBI:18283
- UDP [cell]: initial 0.2815; CHEBI:17659
- UTP [cell]: initial 0.6491; CHEBI:46398
- AMP [cell]: initial 0.44; fixed; CHEBI:16027; KEGG C00020
- NADH [cell]: initial 0.0867097; fixed; CHEBI:16908; KEGG C00004
- UDP glucose [cell]: symbol UDG; initial 0.467246; fixed; CHEBI:18066
- acetate [cell]: symbol ACE; initial 55.7501; fixed; CHEBI:30089
- ethanol [cell]: symbol EtOH; initial 55.4726; fixed; CHEBI:16236; KEGG C00469
- fructose 2,6-bisphosphate [cell]: symbol F26bP; initial 0.003; fixed; CHEBI:28602; KEGG C00665
- glucose [extracellular]: symbol GLCx; initial 74; fixed; CHEBI:4167; KEGG C00031
- glycerol [cell]: symbol GLY; initial 0.15; fixed; CHEBI:17754; KEGG C00116
- succinate [cell]: symbol SUC; initial 0; fixed; CHEBI:30031; KEGG C00042
- trehalose [cell]: symbol TRH; initial 0.00384697; fixed; CHEBI:16551; KEGG C01083
- ADH1 [cell]: initial 0.0409771; fixed
- ADH5 [cell]: initial 0.0010625; fixed
- CDC19 [cell]: initial 0.512098; fixed
- ENO1 [cell]: initial 0.171593; fixed
- ENO2 [cell]: initial 0.493612; fixed
- FBA1 [cell]: initial 0.334599; fixed
- GLK1 [cell]: initial 0.0112717; fixed
- GPD1 [cell]: initial 0.00170878; fixed
- GPD2 [cell]: initial 0.000198351; fixed
- GPM1 [cell]: initial 0.1825; fixed
- HOR2 [cell]: initial 0.00136837; fixed
- HXK1 [cell]: initial 0.00419519; fixed
- HXK2 [cell]: initial 0.0153328; fixed
- PDC1 [cell]: initial 0.266953; fixed
- PDC5 [cell]: initial 0.00308869; fixed
- PDC6 [cell]: initial 0.00163522; fixed
- PFK1 [cell]: initial 0.0116963; fixed
- PFK2 [cell]: initial 0.00975916; fixed
- PGI1 [cell]: initial 0.0345727; fixed
- PGK1 [cell]: initial 0.0644142; fixed
- PGM1 [cell]: initial 0.000815574; fixed; SGD S000001610; UniProt P33401 PGM1
- PGM2 [cell]: initial 0.000314672; fixed; SGD S000004711; UniProt P37012 PGM2
- PYK2 [cell]: initial 0.00151748; fixed
- RHR2 [cell]: initial 0.0127951; fixed
- TDH1 [cell]: initial 0.0877162; fixed
- TDH2 [cell]: initial 0; fixed
- TDH3 [cell]: initial 1.0511; fixed
- TPI1 [cell]: initial 0.0735895; fixed
- TPS1 [cell]: initial 0.00084812; fixed; SGD S000000330; UniProt Q00764 TPS1
- TPS2 [cell]: initial 0.000664963; fixed; SGD S000002481; UniProt P31688 TPS2
- UGP1 [cell]: initial 0.00155053; fixed; SGD S000001518; UniProt P32861 UGP1

Reactions
1. alcohol dehydrogenase [ADH1] (biochemical reaction): acetaldehyde [cell] + NADH [cell] <=> ethanol [cell] + NAD [cell]
   modifiers: ADH1 [cell] (raises the rate), acetaldehyde [cell], NADH [cell], ethanol [cell], NAD [cell]
   rate = cell * rmm_bb(AcAld, NADH, EtOH, NAD, ADH1 * kcat, Kacald, Kiacald, Knadh, Kinadh, Ketoh, Kietoh, Knad, Kinad, Keq_ADH)
   with kcat = 176 per second, Ketoh = 17 mM, Kinad = 0.92 mM, Knad = 0.17 mM, Knadh = 0.11 mM, Kinadh = 0.031 mM, Kacald = 0.4622 mM, Kiacald = 1.1 mM, Kietoh = 90 mM
   KEGG R00754, EC 1.1.1.1, GO:0004022
2. alcohol dehydrogenase [ADH5] (biochemical reaction): acetaldehyde [cell] + NADH [cell] <=> ethanol [cell] + NAD [cell]
   modifiers: ADH5 [cell], acetaldehyde [cell], NADH [cell], ethanol [cell], NAD [cell]
   rate = cell * rmm_bb(AcAld, NADH, EtOH, NAD, ADH5 * kcat, Kacald, Kiacald, Knadh, Kinadh, Ketoh, Kietoh, Knad, Kinad, Keq_ADH)
   with kcat = 0 per second, Ketoh = 17 mM, Kinad = 0.92 mM, Knad = 0.17 mM, Knadh = 0.11 mM, Kinadh = 0.031 mM, Kacald = 1.11 mM, Kiacald = 1.1 mM, Kietoh = 90 mM
   KEGG R00754, EC 1.1.1.1, GO:0004022
3. adenylate kinase (biochemical reaction): 2 ADP [cell] <=> ATP [cell] + AMP [cell]
   modifiers: ADP [cell], AMP [cell], ATP [cell]
   rate = cell * rma(ADP * ADP, AMP * ATP, k, Keq)
   with k = 0.75 per mM per second, Keq = 0.45
   EC 2.7.4.3, GO:0004017, KEGG R00127
4. ATPase (biochemical reaction): ATP [cell] => ADP [cell]
   modifier: ATP [cell]
   rate = cell * imm1_np(ATP, Vmax, Katp)
   with Vmax = 1.13333 mM per second, Katp = 3 mM
   GO:0016887
5. enolase [ENO1] (biochemical reaction): 2-phosphoglycerate [cell] <=> phosphoenolpyruvate [cell]
   modifiers: ENO1 [cell] (raises the rate), 2-phosphoglycerate [cell], phosphoenolpyruvate [cell]
   rate = cell * rmm1(P2G, PEP, ENO1 * kcat, Kp2g, Kpep, Keq_ENO)
   with kcat = 7.6 per second, Kp2g = 0.043 mM, Kpep = 0.5 mM
   KEGG R00658, EC 4.2.1.11, GO:0004634
6. enolase [ENO2] (biochemical reaction): 2-phosphoglycerate [cell] <=> phosphoenolpyruvate [cell]
   modifiers: ENO2 [cell] (raises the rate), 2-phosphoglycerate [cell], phosphoenolpyruvate [cell]
   rate = cell * rmm1(P2G, PEP, ENO2 * kcat, Kp2g, Kpep, Keq_ENO)
   with kcat = 19.87 per second, Kp2g = 0.104 mM, Kpep = 0.5 mM
   KEGG R00658, EC 4.2.1.11, GO:0004634
7. fructosebisphosphate aldolase (biochemical reaction): fructose 1,6-bisphosphate [cell] <=> dihydroxyacetone phosphate [cell] + glyceraldehyde 3-phosphate [cell]
   modifiers: FBA1 [cell] (raises the rate), fructose 1,6-bisphosphate [cell], dihydroxyacetone phosphate [cell], glyceraldehyde 3-phosphate [cell]
   rate = cell * rmm_ub(F16bP, DHAP, GAP, FBA1 * kcat, Kf16bp, Kdhap, Kgap, Kigap, Keq)
   with kcat = 4.139 per second, Kf16bp = 0.4507 mM, Keq = 0.069 mM, Kdhap = 2 mM, Kgap = 2.4 mM, Kigap = 10 mM
   KEGG R01068, EC 4.1.2.13, GO:0004332
8. glycerol 3-phosphate dehydrogenase (biochemical reaction): dihydroxyacetone phosphate [cell] + NADH [cell] <=> glycerol 3-phosphate [cell] + NAD [cell]
   modifiers: ADP [cell] (lowers the rate), ATP [cell] (lowers the rate), fructose 1,6-bisphosphate [cell] (lowers the rate), GPD1 [cell], GPD2 [cell], dihydroxyacetone phosphate [cell], NADH [cell], glycerol 3-phosphate [cell], NAD [cell]
   rate = cell * rmm2_3i(DHAP, NADH, G3P, NAD, F16bP, ATP, ADP, Vmax, Kdhap, Knadh, Kg3p, Knad, Kfbp, Katp, Kadp, Keq)
   with Vmax = 0.783333 mM per second, Knadh = 0.023 mM, Kdhap = 0.54 mM, Keq = 10000, Kfbp = 4.8 mM, Katp = 0.73 mM, Kadp = 2 mM, Knad = 0.93 mM, Kg3p = 1.2 mM
   EC 1.1.1.94, KEGG R00842
9. phosphoglyceromutase (biochemical reaction): 3-phosphoglycerate [cell] <=> 2-phosphoglycerate [cell]
   modifiers: GPM1 [cell], 3-phosphoglycerate [cell], 2-phosphoglycerate [cell]
   rate = cell * rmm1(P3G, P2G, Vmax, Kp3g, Kp2g, Keq)
   with Vmax = 43.0833 mM per second, Kp3g = 1.2 mM, Keq = 0.19, Kp2g = 0.08 mM
   EC 5.4.2.1, GO:0004619, KEGG R01518
10. glycerol 3-phosphatase (biochemical reaction): glycerol 3-phosphate [cell] => glycerol [cell]
   modifiers: HOR2 [cell], RHR2 [cell], glycerol 3-phosphate [cell]
   rate = cell * imm1_np(G3P, Vmax, Kg3p)
   with Vmax = 0.883333 mM per second, Kg3p = 3.5 mM
   EC 3.1.3.21, KEGG R00841
11. hexokinase [GLK1] (biochemical reaction): glucose [cell] + ATP [cell] <=> glucose 6-phosphate [cell] + ADP [cell]
   modifiers: GLK1 [cell] (raises the rate), glucose [cell], ATP [cell], glucose 6-phosphate [cell], ADP [cell]
   rate = cell * rmm2(GLC, ATP, G6P, ADP, GLK1 * kcat, Kglc, Katp, Kg6p, Kadp, Keq_HXK)
   with kcat = 0.0721 per second, Kglc = 0.0106 mM, Katp = 0.865 mM, Kg6p = 30 mM, Kadp = 0.23 mM
   KEGG R02848, EC 2.7.1.1, GO:0004396
12. hexokinase [HXK1] (biochemical reaction): glucose [cell] + ATP [cell] <=> glucose 6-phosphate [cell] + ADP [cell]
   modifiers: HXK1 [cell] (raises the rate), trehalose 6-phosphate [cell] (lowers the rate), glucose [cell], ATP [cell], glucose 6-phosphate [cell], ADP [cell]
   rate = cell * hxk_t6p(GLC, ATP, G6P, ADP, T6P, HXK1 * kcat, Kglc, Katp, Kg6p, Kadp, Kit6p, Keq_HXK)
   with kcat = 10.2 per second, Kglc = 0.15 mM, Katp = 0.293 mM, Kg6p = 30 mM, Kadp = 0.23 mM, Kit6p = 0.2 mM
   KEGG R02848, EC 2.7.1.1, GO:0004396
13. hexokinase [HXK2] (biochemical reaction): glucose [cell] + ATP [cell] <=> glucose 6-phosphate [cell] + ADP [cell]
   modifiers: HXK2 [cell] (raises the rate), trehalose 6-phosphate [cell] (lowers the rate), glucose [cell], ATP [cell], glucose 6-phosphate [cell], ADP [cell]
   rate = cell * hxk_t6p(GLC, ATP, G6P, ADP, T6P, HXK2 * kcat, Kglc, Katp, Kg6p, Kadp, Kit6p, Keq_HXK)
   with kcat = 63.1 per second, Kglc = 0.2 mM, Katp = 0.195 mM, Kg6p = 30 mM, Kadp = 0.23 mM, Kit6p = 0.04 mM
   KEGG R02848, EC 2.7.1.1, GO:0004396
14. pyruvate decarboxylase [PDC1] (biochemical reaction): pyruvate [cell] => acetaldehyde [cell]
   modifiers: PDC1 [cell] (raises the rate), pyruvate [cell]
   rate = cell * imm1_np(PYR, PDC1 * kcat, Kpyr)
   with kcat = 12.14 per second, Kpyr = 8.5 mM
   KEGG R00636, EC 4.1.1.1, GO:0004737
15. pyruvate decarboxylase [PDC5] (biochemical reaction): pyruvate [cell] => acetaldehyde [cell]
   modifiers: PDC5 [cell] (raises the rate), pyruvate [cell]
   rate = cell * imm1_np(PYR, PDC5 * kcat, Kpyr)
   with kcat = 10.32 per second, Kpyr = 7.08 mM
   KEGG R00636, EC 4.1.1.1, GO:0004737
16. pyruvate decarboxylase [PDC6] (biochemical reaction): pyruvate [cell] => acetaldehyde [cell]
   modifiers: PDC6 [cell] (raises the rate), pyruvate [cell]
   rate = cell * imm1_np(PYR, PDC6 * kcat, Kpyr)
   with kcat = 9.21 per second, Kpyr = 2.92 mM
   KEGG R00636, EC 4.1.1.1, GO:0004737
17. phosphofructokinase (biochemical reaction): ATP [cell] + fructose 6-phosphate [cell] => ADP [cell] + fructose 1,6-bisphosphate [cell]
   modifiers: AMP [cell] (raises the rate), fructose 2,6-bisphosphate [cell] (raises the rate), PFK1 [cell], PFK2 [cell], fructose 6-phosphate [cell], ATP [cell], fructose 1,6-bisphosphate [cell], ADP [cell]
   rate = cell * pfk_keq(F6P, ATP, F16bP, ADP, AMP, F26bP, min(PFK1, PFK2) * kcat, gR, Kf6p, Katp, L0, Ciatp, Kiatp, Camp, Kamp, Cf26, Kf26, Cf16, Kf16, Catp, Kadp, Keq)
   with kcat = 209.6 per second, gR = 5.12, Kf6p = 0.1 mM, Katp = 0.71 mM, L0 = 0.66, Ciatp = 100, Kiatp = 0.65 mM, Camp = 0.0845, Kamp = 0.0995 mM, Cf26 = 0.0174, Kf26 = 0.000682 mM, Cf16 = 0.397, Kf16 = 0.111 mM, Catp = 3, Kadp = 1 mM, Keq = 800
   EC 2.7.1.11, GO:0003872, KEGG R00756
18. phosphoglucose isomerase (biochemical reaction): glucose 6-phosphate [cell] <=> fructose 6-phosphate [cell]
   modifiers: PGI1 [cell] (raises the rate), glucose 6-phosphate [cell], fructose 6-phosphate [cell]
   rate = cell * rmm1(G6P, F6P, PGI1 * kcat, Kg6p, Kf6p, Keq)
   with kcat = 487.36 per second, Kg6p = 1.0257 mM, Keq = 0.29, Kf6p = 0.307 mM
   KEGG R00771, EC 5.3.1.9, GO:0004347
19. 3-phosphoglycerate kinase (biochemical reaction): ADP [cell] + 1,3-bisphosphoglycerate [cell] <=> ATP [cell] + 3-phosphoglycerate [cell]
   modifiers: PGK1 [cell] (raises the rate), 1,3-bisphosphoglycerate [cell], ADP [cell], 3-phosphoglycerate [cell], ATP [cell]
   rate = cell * pgk_fun(BPG, ADP, P3G, ATP, PGK1 * kcat, Kbpg, Kadp, Kp3g, Katp, Keq, nHadp)
   with kcat = 58.6 per second, Keq = 3200, Kp3g = 4.58 mM, Katp = 1.99 mM, Kbpg = 0.003 mM, Kadp = 0.2 mM, nHadp = 2
   KEGG R01512, EC 2.7.2.3, GO:0004618
20. phosphoglucomutase (biochemical reaction): glucose 6-phosphate [cell] <=> glucose 1-phosphate [cell]
   modifiers: PGM1 [cell], PGM2 [cell], glucose 6-phosphate [cell], glucose 1-phosphate [cell]
   rate = rescale_TRH * cell * rmm1(G6P, G1P, Vmax, Kg6p, Kg1p, Keq)
   with Vmax = 0.00590833 mM per second, Kg6p = 0.05 mM, Kg1p = 0.023 mM, Keq = 0.1667
   EC 5.4.2.2
21. pyruvate kinase (biochemical reaction): ADP [cell] + phosphoenolpyruvate [cell] <=> ATP [cell] + pyruvate [cell]
   modifiers: CDC19 [cell], PYK2 [cell], phosphoenolpyruvate [cell], ADP [cell], pyruvate [cell], ATP [cell]
   rate = cell * rmm2(PEP, ADP, PYR, ATP, Vmax, Kpep, Kadp, Kpyr, Katp, Keq)
   with Vmax = 16.6667 mM per second, Kpep = 0.14 mM, Kadp = 0.53 mM, Keq = 6500, Kpyr = 21 mM, Katp = 1.5 mM
   KEGG R00200, EC 2.7.1.40, GO:0004743
22. glyceraldehyde phosphate dehydrogenase [TDH1] (biochemical reaction): glyceraldehyde 3-phosphate [cell] + NAD [cell] <=> 1,3-bisphosphoglycerate [cell] + NADH [cell]
   modifiers: TDH1 [cell] (raises the rate), glyceraldehyde 3-phosphate [cell], NAD [cell], 1,3-bisphosphoglycerate [cell], NADH [cell]
   rate = cell * rmm2(GAP, NAD, BPG, NADH, TDH1 * kcat, Kgap, Knad, Kbpg, Knadh, Keq_TDH)
   with kcat = 19.12 per second, Kgap = 0.495 mM, Knad = 0.09 mM, Kbpg = 0.0098 mM, Knadh = 0.06 mM
   KEGG R01061, EC 1.2.1.12, GO:0004365
23. glyceraldehyde phosphate dehydrogenase [TDH2] (biochemical reaction): glyceraldehyde 3-phosphate [cell] + NAD [cell] <=> 1,3-bisphosphoglycerate [cell] + NADH [cell]
   modifiers: TDH2 [cell] (raises the rate), glyceraldehyde 3-phosphate [cell], NAD [cell], 1,3-bisphosphoglycerate [cell], NADH [cell]
   rate = cell * rmm2(GAP, NAD, BPG, NADH, TDH2 * kcat, Kgap, Knad, Kbpg, Knadh, Keq_TDH)
   with kcat = 8.633 per second, Kgap = 0.77 mM, Knad = 0.09 mM, Kbpg = 0.0098 mM, Knadh = 0.06 mM
   KEGG R01061, EC 1.2.1.12, GO:0004365
24. glyceraldehyde phosphate dehydrogenase [TDH3] (biochemical reaction): glyceraldehyde 3-phosphate [cell] + NAD [cell] <=> 1,3-bisphosphoglycerate [cell] + NADH [cell]
   modifiers: TDH3 [cell] (raises the rate), glyceraldehyde 3-phosphate [cell], NAD [cell], 1,3-bisphosphoglycerate [cell], NADH [cell]
   rate = cell * rmm2(GAP, NAD, BPG, NADH, TDH3 * kcat, Kgap, Knad, Kbpg, Knadh, Keq_TDH)
   with kcat = 18.162 per second, Kgap = 0.423 mM, Knad = 0.09 mM, Kbpg = 0.909 mM, Knadh = 0.06 mM
   KEGG R01061, EC 1.2.1.12, GO:0004365
25. triosephosphate isomerase (biochemical reaction): dihydroxyacetone phosphate [cell] <=> glyceraldehyde 3-phosphate [cell]
   modifiers: TPI1 [cell], dihydroxyacetone phosphate [cell], glyceraldehyde 3-phosphate [cell]
   rate = cell * rma(DHAP, GAP, k, Keq)
   with k = 7500 per second, Keq = 0.045
   KEGG R01015, EC 5.3.1.1, GO:0004807
26. T6P phosphatase (biochemical reaction): trehalose 6-phosphate [cell] => trehalose [cell]
   modifiers: TPS1 [cell], TPS2 [cell], trehalose 6-phosphate [cell]
   rate = rescale_TRH * cell * imm1_np(T6P, Vmax, Kt6p)
   with Vmax = 0.108333 mM per second, Kt6p = 0.5 mM
   EC 3.1.3.12
27. T6P synthase (biochemical reaction): glucose 6-phosphate [cell] + UDP glucose [cell] => trehalose 6-phosphate [cell] + UDP [cell]
   modifiers: TPS1 [cell], TPS2 [cell], glucose 6-phosphate [cell], UDP glucose [cell]
   rate = rescale_TRH * cell * imm2_np(G6P, UDG, Vmax, Kg6p, Kudg)
   with Vmax = 0.02285 mM per second, Kg6p = 3.8 mM, Kudg = 0.886 mM
   EC 2.4.1.15
28. UDP glucose phosphorylase (biochemical reaction): glucose 1-phosphate [cell] + UTP [cell] => UDP glucose [cell]
   modifiers: UGP1 [cell], UTP [cell], glucose 1-phosphate [cell], UDP glucose [cell]
   rate = rescale_TRH * cell * ugp_fun(UTP, G1P, UDG, Vmax, Kutp, Kiutp, Kg1p, Kiudg)
   with Vmax = 0.613667 mM per second, Kutp = 0.11 mM, Kiutp = 0.11 mM, Kg1p = 0.32 mM, Kiudg = 0.0035 mM
   EC 2.7.7.9
29. acetate branch (biochemical reaction): acetaldehyde [cell] + NAD [cell] => acetate [cell] + NADH [cell]
   modifiers: acetaldehyde [cell], NAD [cell]
   rate = cell * ima(AcAld * NAD, k)
   with k = 0.0055434 per mM per second
   GO:0006105
30. succinate branch (biochemical reaction): pyruvate [cell] + 3 NAD [cell] => 0.75 succinate [cell] + 3 NADH [cell]
   modifiers: pyruvate [cell], NAD [cell]
   rate = cell * ima(PYR * NAD, k)
   with k = 0.00549664 per mM per second
   GO:0006105
31. UDP to UTP pseudoreaction (biochemical reaction): UDP [cell] + ATP [cell] => UTP [cell] + ADP [cell]
   modifiers: UDP [cell], ATP [cell]
   rate = rescale_TRH * cell * ima(UDP * ATP, k)
   with k = 0.00345027 per mM per second
32. glucose transport (transport): glucose [extracellular] <=> glucose [cell]
   modifiers: glucose [extracellular], glucose [cell]
   rate = cell * fd(GLCx, GLC, Vmax, Kglc, Ki)
   with Vmax = 3.35 mM per second, Kglc = 0.9 mM, Ki = 0.91
   GO:0015758

Rules and equations
- AMP = max(sum_AXP - ATP - ADP, 0)
- NADH = max(sum_NAD - NAD, 0)
- UDG = max(sum_UXP - UTP - UDP, 0)
- energy_charge = (ATP + ADP / 2) / sum_AXP
- fit_conc = sqrt(((1 - DHAP * volume * NA / 3496987)^2 + (1 - F16bP * volume * NA / 13800392)^2 + (1 - F6P * volume * NA / 708930)^2 + (1 - G6P * volume * NA / 2326001)^2 + (1 - GAP * volume * NA / 951170)^2 + (1 - GLC * volume * NA / 18909525)^2 + (1 - PEP * volume * NA / 1836769)^2 + (1 - PYR * volume * NA / 6348755)^2 + (1 - sum_PXG * volume * NA / 1618640)^2) / 9)
- sum_PXG = P2G + P3G

Functions
- fd(S, P, V, K, Ki) = V * (S - P) / K / (1 + S / K + P / K + Ki * S / K * P / K)
- rmm2(S1, S2, P1, P2, V, KS1, KS2, KP1, KP2, Keq) = V * (S1 * S2 / (KS1 * KS2) - P1 * P2 / (KS1 * KS2 * Keq)) / ((1 + S1 / KS1 + P1 / KP1) * (1 + S2 / KS2 + P2 / KP2))
- rmm1(S, P, V, KS, KP, Keq) = V * (S / KS - P / (KS * Keq)) / (1 + S / KS + P / KP)
- rmm_ub(S, P1, P2, V, KS, KP1, KP2, KiP2, Keq) = V * (S / KS - P1 * P2 / (KS * Keq)) / (1 + S / KS + P1 / KP1 + P2 / KP2 + S * P2 / (KS * KiP2) + P1 * P2 / (KP1 * KP2))
- rma(S, P, k, Keq) = k * (S - P / Keq)
- hill(S, Vmax, KS, nH) = Vmax * (S / KS)^nH / (1 + (S / KS)^nH)
- rmm_bb(S1, S2, P1, P2, V, KS1, KiS1, KS2, KiS2, KP1, KiP1, KP2, KiP2, Keq) = V * (S1 * S2 / (KS1 * KiS2) - P1 * P2 / (KS1 * KiS2 * Keq)) / (1 + S2 / KiS2 + S1 * KS2 / (KiS2 * KS1) + P1 * KP2 / (KiP2 * KP1) + P2 / KiP2 + S1 * S2 / (KiS2 * KS1) + S2 * P1 * KP2 / (KiS2 * KiP2 * KP1) + S1 * P2 * KS2 / (KiS2 * KiP2 * KS1) + P1 * P2 / (KP1 * KiP2) + S1 * S2 * P1 / (KiS2 * KiP1 * KS1) + S1 * P1 * P2 / (KiS1 * KiP2 * KP1))
- ima(S, k) = k * S
- pfk_keq(F6P, ATP, F16bP, ADP, AMP, F26bP, Vmax, gR, Kf6p, Katp, L0, Ciatp, Kiatp, Camp, Kamp, Cf26, Kf26, Cf16, Kf16, Catp, Kadp, Keq) = Vmax * gR * F6P / Kf6p * ATP / Katp * (1 - F16bP * ADP / (F6P * ATP) / Keq) * (1 + F6P / Kf6p + ATP / Katp + gR * F6P / Kf6p * ATP / Katp + F16bP / Kf16 + ADP / Kadp + gR * F16bP / Kf16 * ADP / Kadp) / ((1 + F6P / Kf6p + ATP / Katp + gR * F6P / Kf6p * ATP / Katp + F16bP / Kf16 + ADP / Kadp + gR * F16bP / Kf16 * ADP / Kadp)^2 + L0 * ((1 + Ciatp * ATP / Kiatp) / (1 + ATP / Kiatp))^2 * ((1 + Camp * AMP / Kamp) / (1 + AMP / Kamp))^2 * ((1 + Cf26 * F26bP / Kf26 + Cf16 * F16bP / Kf16) / (1 + F26bP / Kf26 + F16bP / Kf16))^2 * (1 + Catp * ATP / Katp)^2)
- max(a, b) = (a + b + abs(a - b)) / 2
- imm1_np(S, V, KS) = V * S / KS / (1 + S / KS)
- rmm2_3i(S1, S2, P1, P2, i1, i2, i3, V, KS1, KS2, KP1, KP2, Ki1, Ki2, Ki3, Keq) = V / (KS1 * KS2) * (S1 * S2 - P1 * P2 / Keq) / ((1 + i1 / Ki1 + i2 / Ki2 + i3 / Ki3) * (1 + S1 / KS1 + P1 / KP1) * (1 + S2 / KS2 + P2 / KP2))
- min(a, b) = (a + b - abs(a - b)) / 2
- imm2_np(S1, S2, V, KS1, KS2) = V * S1 * S2 / (KS1 * KS2) / ((1 + S1 / KS1) * (1 + S2 / KS2))
- ugp_fun(UTP, G1P, UDG, Vmax, Kutp, Kiutp, Kg1p, Kiudg) = Vmax * UTP * G1P / (Kutp * Kg1p) / (Kiutp / Kutp + UTP / Kutp + G1P / Kg1p + UTP * G1P / (Kutp * Kg1p) + Kiutp / Kutp * UDG / Kiudg + G1P * UDG / (Kg1p * Kiudg))
- hxk_t6p(S1, S2, P1, P2, I, V, KS1, KS2, KP1, KP2, KI, Keq) = V * (S1 * S2 / (KS1 * KS2) - P1 * P2 / (KS1 * KS2 * Keq)) / ((1 + S1 / KS1 + P1 / KP1 + I / KI) * (1 + S2 / KS2 + P2 / KP2))
- pgk_fun(S1, S2, P1, P2, V, KS1, KS2, KP1, KP2, Keq, nS2) = V * (S2 / KS2)^(nS2 - 1) * (S1 * S2 / (KS1 * KS2) - P1 * P2 / (KS1 * KS2 * Keq)) / ((1 + S1 / KS1 + P1 / KP1) * (1 + (S2 / KS2)^nS2 + P2 / KP2))

Parameters
Keq_ADH = 14492.8; Keq_ENO = 6.7; Keq_HXK = 2000; Keq_TDH = 0.00533413; NA (Avogadro constant) = 6.02214e+20 per mmol; rescale_TRH = 22; sum_AXP = 6.02 mM; sum_NAD = 1.59 mM; sum_UXP = 1.39785 mM; volume = 2e-14 litre

Initial assignments
- ADH1 = 493540 / volume / NA
- ADH5 = 12797 / volume / NA
- ACE = 671469373 / volume / NA
- CDC19 = 6167846 / volume / NA
- DHAP = 3496987 / volume / NA
- EtOH = 668127260 / volume / NA
- ENO1 = 2066714 / volume / NA
- ENO2 = 5945196 / volume / NA
- F16bP = 13800392 / volume / NA
- F6P = 708930 / volume / NA
- FBA1 = 4030000 / volume / NA
- G6P = 2326001 / volume / NA
- GAP = 951170 / volume / NA
- GLC = 18909525 / volume / NA
- GPM1 = 2198082 / volume / NA
- GLK1 = 135760 / volume / NA
- G3P = 825042 / volume / NA
- GPD1 = 20581 / volume / NA
- GPD2 = 2389 / volume / NA
- G1P = 1623715 / volume / NA
- HXK1 = 50528 / volume / NA
- HXK2 = 184673 / volume / NA
- HOR2 = 16481 / volume / NA
- PEP = 1836769 / volume / NA
- PYR = 6348755 / volume / NA
- PDC1 = 3215253 / volume / NA
- PDC5 = 37201 / volume / NA
- PDC6 = 19695 / volume / NA
- PFK1 = 140873 / volume / NA
- PFK2 = 117542 / volume / NA
- PGI1 = 416403 / volume / NA
- PGK1 = 775823 / volume / NA
- PYK2 = 18277 / volume / NA
- PGM1 = 9823 / volume / NA
- PGM2 = 3790 / volume / NA
- RHR2 = 154108 / volume / NA
- TRH = 46334 / volume / NA
- TDH1 = 1056478 / volume / NA
- TDH3 = 12659757 / volume / NA
- TPI1 = 886332 / volume / NA
- TPS1 = 10215 / volume / NA
- TPS2 = 8009 / volume / NA
- UGP1 = 18675 / volume / NA